# neoxanthin synthase
KEGG ortholog K14594
Symbol: NSY
EC: 5.3.99.9

[Reactions catalysed]
  Violaxanthin <=> Neoxanthin (R06948)
  9-cis-Violaxanthin <=> 9'-cis-Neoxanthin (R06951)

[Pathways]
  Carotenoid biosynthesis (map00906)
  Metabolic pathways (map01100)
  Biosynthesis of secondary metabolites (map01110)

[Functional classification]
  Enzymes > 5. Isomerases > 5.3  Intramolecular oxidoreductases > 5.3.99  Other intramolecular oxidoreductases > 5.3.99.9  neoxanthin synthase

[Cross-references]
  GO: 0034020

[References]
  Bouvier F et al. Identification of neoxanthin synthase as a carotenoid cyclase paralog. Eur J Biochem 267:6346-52 (2000) doi:10.1046/j.1432-1327.2000.01722.x
  Al-Babili S et al. Identification of a novel gene coding for neoxanthin synthase from Solanum tuberosum. FEBS Lett 485:168-72 (2000) doi:10.1016/S0014-5793(00)02193-1
